# diaphanous
KEGG ortholog K16688
Symbol: DIA

[Pathways]
  Hippo signaling pathway - fly (map04391)

[Genes in model organisms]
  Drosophila melanogaster (fruit fly): dia

[References]
  Castrillon DH and Wasserman SA. Diaphanous is required for cytokinesis in Drosophila and shares domains of similarity with the products of the limb deformity gene. Development 120:3367-77 (1994) PMID:7821209
  Afshar K et al. Functional analysis of the Drosophila diaphanous FH protein in early embryonic development. Development 127:1887-97 (2000)
